# Chemical carcinogenesis - DNA adducts
KEGG reference pathway map05204
Class: Human Diseases > Cancer: overview

It has been estimated that exposure to environmental chemical carcinogens may contribute significantly to the causation of a sizable fraction, perhaps a majority, of human cancers. Human carcinogens act through a variety of genotoxic and non-genotoxic mechanisms. Genotoxic carcinogens can attack biological macromolecules such as DNA and RNA either directly or indirectly through metabolism, resulting in the formation of adducts with these macromolecules. If DNA adducts escape cellular repair mechanisms and persist, they may lead to miscoding, resulting in permanent mutations. Mutations cause an undefined number of cell changes, translated into aberrant protein expression and in changes in cell cycle control.

## Interactions and regulation (gene names of Rattus norvegicus (rat))
  Benzo[a]pyrene activates Arnt.
  4-(N-Nitrosomethylamino)-1-(3-pyridyl)-1-butanone activates Chrna7.

## Orthologs on the map
  carbonyl reductase 1 (CBR1, K00079) [EC 1.1.1.184, 1.1.1.189, 1.1.1.197]: human CBR1
  3alpha-hydroxysteroid 3-dehydrogenase (AKR1C2, K00089) [EC 1.1.1.213, 1.1.1.357]: human AKR1C1, AKR1C2
  arylamine N-acetyltransferase (nat, K00622) [EC 2.3.1.5]: human NAT2, NAT1
  glucuronosyltransferase (UGT, K00699) [EC 2.4.1.17]: human UGT2B11, UGT2A1, UGT2B28, UGT1A10, UGT1A8, UGT1A7, UGT1A6, UGT1A5, UGT1A9, UGT1A4, UGT1A1, UGT1A3, UGT2A2, UGT2B4, UGT2B7, UGT2B10, UGT2B15, UGT2B17, UGT2A3
  glutathione S-transferase (GST, gst, K00799) [EC 2.5.1.18]: human GSTO2, GSTA5, GSTT4, GSTA1, GSTA2, GSTA3, GSTA4, GSTM1, GSTM2, GSTM3, GSTM4, GSTM5, GSTP1, GSTT1, GSTT2, MGST1, MGST2, MGST3, GSTT2B, GSTO1; budding yeast GTT1, URE2; E. coli gstB, gstA, yfcF
  aryl sulfotransferase (SULT1A, K01014) [EC 2.8.2.1]: human 101060714, 124907837, SULT1A4, SULT1A2, SULT1A1, SULT1A3
  microsomal epoxide hydrolase (EPHX1, K01253) [EC 3.3.2.9]: human EPHX1
  prostaglandin-H2 D-isomerase / glutathione transferase (HPGDS, K04097) [EC 5.3.99.2, 2.5.1.18]: human HPGDS
  cytochrome P450 family 1 subfamily A1 (CYP1A1, K07408) [EC 1.14.14.1]: human CYP1A1
  cytochrome P450 family 1 subfamily A2 (CYP1A2, K07409) [EC 1.14.14.1]: human CYP1A2
  cytochrome P450 family 1 subfamily B1 (CYP1B1, K07410) [EC 1.14.14.1]: human CYP1B1
  cytochrome P450 family 2 subfamily C (CYP2C, K07413) [EC 1.14.14.1]: human CYP2C19, CYP2C8, CYP2C9, CYP2C18
  cytochrome P450 family 2 subfamily E1 (CYP2E1, K07415) [EC 1.14.14.-]: human CYP2E1
  cytochrome P450 family 3 subfamily A (CYP3A, K07424) [EC 1.14.14.1]: human CYP3A7, CYP3A4, CYP3A5, CYP3A43
  bile-salt sulfotransferase (SULT2A, K11822) [EC 2.8.2.14]: human SULT2A1
  prostaglandin-endoperoxide synthase 2 (PTGS2, COX2, K11987) [EC 1.14.99.1]: human PTGS2
  glutathione S-transferase kappa 1 (GSTK1, K13299) [EC 2.5.1.18]: human GSTK1
  corticosteroid 11-beta-dehydrogenase isozyme 1 (HSD11B1, K15680) [EC 1.1.1.146]: human HSD11B1, HSD11B1L
  cytochrome P450 family 2 subfamily A6 (CYP2A6, K17683) [EC 1.14.14.-]: human CYP2A6, CYP2A7
  cytochrome P450 family 2 subfamily A13 (CYP2A13, K17685) [EC 1.14.14.1]: human CYP2A13
  cytochrome P450 family 3 subfamily A4 (CYP3A4, K17689) [EC 1.14.13.32, 1.14.14.55, 1.14.14.56, 1.14.14.57, 1.14.14.73, 1.14.14.-]: human CYP3A4
  cytochrome P450 family 3 subfamily A5 (CYP3A5, K17690) [EC 1.14.14.1]: human CYP3A5
  cytochrome P450 family 3 subfamily A7 (CYP3A7, K17691) [EC 1.14.14.1]: human CYP3A7-CYP3A51P, CYP3A7
  cytochrome P450 family 3 subfamily A43 (CYP3A43, K17692) [EC 1.14.14.1]: human CYP3A43
  cytochrome P450 family 2 subfamily C8 (CYP2C8, K17718) [EC 1.14.14.1]: human CYP2C8
  cytochrome P450 family 2 subfamily C9 (CYP2C9, K17719) [EC 1.14.14.51, 1.14.14.52, 1.14.14.53, 1.14.14.-]: human CYP2C9
  cytochrome P450 family 2 subfamily C18 (CYP2C18, K17720) [EC 1.14.14.1]: human CYP2C18
  cytochrome P450 family 2 subfamily C19 (CYP2C19, K17721) [EC 1.14.14.51, 1.14.14.52, 1.14.14.53, 1.14.14.75, 1.14.14.-]: human CYP2C19
  glutathione S-transferase P (GSTP, K23790) [EC 2.5.1.18]: human GSTP1

## Compounds
  Hydrogen peroxide (C00027)
  Naphthalene-1,2-diol (C03012)
  N-Acetoxy-4-aminobiphenyl (C03621)
  N-Hydroxy-4-aminobiphenyl (C03622)
  Chromium (C06268)
  Ethylene (C06547)
  Ethylene oxide (C06548)
  1,2-Dichloroethane (C06752)
  Chloroacetaldehyde (C06754)
  Vinyl chloride (C06793)
  Aflatoxin B1 (C06800)
  Melphalan (C07122)
  Benzo[a]pyrene (C07535)
  Thiotepa (C07641)
  4-Aminobiphenyl (C10998)
  9-Hydroxybenzo[a]pyrene (C14556)
  N-Nitrosodimethylamine (C14704)
  1,2-Naphthoquinone (C14783)
  Benzo[a]pyrene-9,10-oxide (C14849)
  Benzo[a]pyrene-7,8-oxide (C14850)
  Benzo[a]pyrene-4,5-oxide (C14851)
  Benzo[a]pyrene-7,8-dihydrodiol (C14852)
  Benzo[a]pyrene-7,8-dihydrodiol-9,10-oxide (C14853)
  9-Hydroxybenzo[a]pyrene-4,5-oxide (C14854)
  4,5-Dihydro-4-hydroxy-5-S-glutathionyl-benzo[a]pyrene (C14855)
  7,8-Dihydro-7-hydroxy-8-S-glutathionyl-benzo[a]pyrene (C14856)
  Glutathione episulfonium ion (C14874)
  2-Amino-1-methyl-6-phenylimidazo[4,5-b]pyridine (C16038)
  4-(N-Nitrosomethylamino)-1-(3-pyridyl)-1-butanone (C16453)
  Hydroxyl radical (C16844)
  Sulfur mustard (C19164)
  2-Amino-3-methylimidazo[4,5-f]quinoline (C19180)
  MeIQx (C19255)
  7,12-Dimethylbenz[a]anthracene (C19488)
  1a,11b-Dihydro-4,9-dimethylbenz[a]anthra[3,4-b]oxirene (C19489)
  trans-3,4-Dihydro-3,4-dihydroxy-7,12-dimethylbenz[a]anthracene (C19490)
  Sudan I (C19525)
  (1aalpha,2beta,3alpha,11calpha)-1a,2,3,11c-Tetrahydro-6,11-dimethylbenzo[6,7]phenanthro[3,4-b]oxirene-2,3-diol (C19559)
  7-Hydroxymethyl-12-methylbenz[a]anthracene (C19561)
  7-Hydroxymethyl-12-methylbenz[a]anthracene sulfate (C19562)
  4-[(Hydroxymethyl)nitrosoamino]-1-(3-pyridinyl)-1-butanone (C19563)
  4-(Nitrosoamino)-1-(3-pyridinyl)-1-butanone (C19564)
  4-Hydroxy-1-(3-pyridinyl)-1-butanone (C19565)
  4-Hydroxy-4-(methylnitrosoamino)-1-(3-pyridinyl)-1-butanone (C19566)
  4-Oxo-1-(3-pyridyl)-1-butanone (C19567)
  N-Nitrosomethanamine (C19568)
  3-Succinoylpyridine (C19569)
  4-(Methylnitrosamino)-1-(3-pyridyl)-1-butanol (C19574)
  1-(Methylnitrosoamino)-4-(3-pyridinyl)-1,4-butanediol (C19577)
  5-(3-Pyridyl)-2-hydroxytetrahydrofuran (C19578)
  gamma-Hydroxy-3-pyridinebutanoate (C19579)
  alpha-[3-[(Hydroxymethyl)nitrosoamino]propyl]-3-pyridinemethanol (C19580)
  alpha-[3-(Nitrosoamino)propyl]-3-pyridinemethanol (C19581)
  1-(3-Pyridinyl)-1,4-butanediol (C19582)
  Aflatoxin B1-exo-8,9-epoxide (C19586)
  4-(Methylnitrosamino)-1-(1-oxido-3-pyridinyl)-1-butanone (C19602)
  4-(Methylnitrosamino)-1-(3-pyridyl-N-oxide)-1-butanol (C19603)
  4-(Methylnitrosamino)-1-(3-pyridyl)-1-butanol glucuronide (C19605)
  NNAL-N-glucuronide (C19606)
  1-Phenylazo-2,6-dihydroxynaphthalene (C20280)
  1-(4-Hydroxyphenylazo)-2-naphthol (C20281)
  1-(4-Hydroxyphenylazo)-naphthalene-2,6-diol (C20282)
  1-(3,4-Dihydroxyphenylazo)-2-naphthol (C20283)
  Benzenediazonium (C20284)
  4-Acetylaminobiphenyl (C20285)
  2-Hydroxyamino-1-methyl-6-phenylimidazo[4,5-b]pyridine (C20286)
  2-Acetoxyamino-1-methyl-6-phenylimidazo[4,5-b]pyridine (C20287)
  N-Sulfonyloxy-PhIP (C20288)
  N-Hydroxy-IQ (C20289)
  N-Acetoxy-IQ (C20290)
  N-Hydroxy-MeIQx (C20291)
  N-Acetoxy-MeIQx (C20293)
  alpha-Hydroxy-NDMA (C20301)
  Methyldiazonium ion (C20302)
  Chloroethylene oxide (C20303)
  S-(2-Chloroethyl)glutathione (C20304)
  1,2-Dichloroethanol (C20305)
  Methyldiazohydroxide (C20306)

## Network elements (human)
  4-ABP to DNA adducts (N01369)
  PhIP to DNA adducts (N01370)
  PhIP to DNA adducts (N01371)
  IQ to DNA adducts (N01372)
  MeIQx to DNA adducts (N01373)
  BaP to DNA adducts (N01374)
  DMBA to DNA adducts (N01375)
  Melphalan to DNA adducts/cross-links (N01376)
  Thiotepa to DNA adducts/cross-links (N01377)
  AFB1 to DNA adducts (N01378)
  NNK to DNA adducts (N01379)
  NNK to DNA adducts (N01380)
  NNK to DNA adducts (N01381)
  NNK to DNA adducts (N01382)
  NDMA to DNA adducts (N01383)
  EO to DNA adducts (N01384)
  VC to DNA adducts (N01385)
  DCE to DNA adducts (N01386)
  SM to DNA adducts/cross-links (N01387)

## Related pathways
  Metabolism of xenobiotics by cytochrome P450 (map00980)
  Colorectal cancer (map05210)
  Renal cell carcinoma (map05211)
  Prostate cancer (map05215)
  Bladder cancer (map05219)
  Acute myeloid leukemia (map05221)
  Small cell lung cancer (map05222)
  Non-small cell lung cancer (map05223)
  Breast cancer (map05224)
  Hepatocellular carcinoma (map05225)
  Gastric cancer (map05226)

## References
  Luch A. Nature and nurture - lessons from chemical carcinogenesis. Nat Rev Cancer 5:113-25 (2005) doi:10.1038/nrc1546
  Hecht SS. Tobacco carcinogens, their biomarkers and tobacco-induced cancer. Nat Rev Cancer 3:733-44 (2003) doi:10.1038/nrc1190
  Oliveira PA et al. Chemical carcinogenesis. An Acad Bras Cienc 79:593-616 (2007) doi:10.1590/S0001-37652007000400004
  Wogan GN et al. Environmental and chemical carcinogenesis. Semin Cancer Biol 14:473-86 (2004) doi:10.1016/j.semcancer.2004.06.010
  Hang B. Formation and repair of tobacco carcinogen-derived bulky DNA adducts. J Nucleic Acids 2010:709521 (2010) doi:10.4061/2010/709521
  Tsuneoka Y et al. 4-aminobiphenyl-induced liver and urinary bladder DNA adduct formation in Cyp1a2(-/-) and Cyp1a2(+/+) mice. J Natl Cancer Inst 95:1227-37 (2003) doi:10.1093/jnci/djg025
  Kawanishi S et al. The role of metals in site-specific DNA damage with reference to carcinogenesis. Free Radic Biol Med 32:822-32 (2002) doi:10.1016/S0891-5849(02)00779-7
  Patterson AD et al. Xenobiotic metabolism: a view through the metabolometer. Chem Res Toxicol 23:851-60 (2010) doi:10.1021/tx100020p
  Turesky RJ et al. Formation and persistence of DNA adducts of 2-amino-3-methylimidazo[4,5-f]quinoline in the rat and nonhuman primates. Mutat Res 376:235-41 (1997) PMID:9202760
  Immonen E et al. Toxicokinetics of the food-toxin IQ in human placental perfusion is not affected by ABCG2 or xenobiotic metabolism. Placenta 31:641-8 (2010) doi:10.1016/j.placenta.2010.05.002
  Solomon MS et al. Mutational and DNA binding specificity of the carcinogen 2-amino-3, 8-dimethylimidazo[4,5-f]quinoxaline. J Biol Chem 271:18368-74 (1996) PMID:8702479
  Nauwelaers G et al. DNA adduct formation of 4-aminobiphenyl and heterocyclic aromatic amines in human hepatocytes. Chem Res Toxicol 24:913-25 (2011) doi:10.1021/tx200091y
  Title The Health Consequences of Involuntary Exposure to Tobacco Smoke: A Report of the Surgeon General. The Health Consequences of Involuntary Exposure to Tobacco Smoke: A Report of the  (2006)
  Singh R et al. The relationship between biomarkers of oxidative DNA damage, polycyclic aromatic hydrocarbon DNA adducts, antioxidant status and genetic susceptibility following exposure to environmental air pollution in humans. Mutat Res 620:83-92 (2007) doi:10.1016/j.mrfmmm.2007.02.025
  Lodovici M et al. Benzo(a)pyrene diolepoxide (BPDE)-DNA adduct levels in leukocytes of smokers in relation to polymorphism of CYP1A1, GSTM1, GSTP1, GSTT1, and mEH. Cancer Epidemiol Biomarkers Prev 13:1342-8 (2004)
  Androutsopoulos VP et al. Cytochrome P450 CYP1A1: wider roles in cancer progression and prevention. BMC Cancer 9:187 (2009) doi:10.1186/1471-2407-9-187
  Gonzalez FJ and Kimura S. Understanding the role of xenobiotic-metabolism in chemical carcinogenesis using gene knockout mice. Mutat Res 477:79-87 (2001) doi:10.1016/S0027-5107(01)00109-9
  Banoglu E. Current status of the cytosolic sulfotransferases in the metabolic activation of promutagens and procarcinogens. Curr Drug Metab 1:1-30 (2000) doi:10.2174/1389200003339234
  Lehner AF et al. Mass spectrometric analysis of 7-sulfoxymethyl-12-methylbenz[a]anthracene and related electrophilic polycyclic aromatic hydrocarbon metabolites. J Mass Spectrom 39:1366-78 (2004) doi:10.1002/jms.730
  Stiborova M et al. Oxidation of the carcinogenic non-aminoazo dye 1-phenylazo-2-hydroxy-naphthalene (Sudan I) by cytochromes P450 and peroxidases: a comparative study. Interdiscip Toxicol 2:195-200 (2009) doi:10.2478/v10102-009-0017-z
  Maanen MJ et al. Chemistry, pharmacology and pharmacokinetics of N,N',N" -triethylenethiophosphoramide (ThioTEPA). Cancer Treat Rev 26:257-68 (2000) doi:10.1053/ctrv.2000.0170
  Hoes I et al. Comparison between capillary and nano liquid chromatography-electrospray mass spectrometry for the analysis of minor DNA-melphalan adducts. J Chromatogr B Biomed Sci Appl 748:197-212 (2000) doi:10.1016/S0378-4347(00)00400-X
  Lee JC et al. Oxidative stress and metal carcinogenesis. Free Radic Biol Med 53:742-57 (2012) doi:10.1016/j.freeradbiomed.2012.06.002
  Wild CP and Turner PC. The toxicology of aflatoxins as a basis for public health decisions. Mutagenesis 17:471-81 (2002) doi:10.1093/mutage/17.6.471
  Kobertz WR et al. An intercalation inhibitor altering the target selectivity of DNA damaging agents: synthesis of site-specific aflatoxin B1 adducts in a p53 mutational hotspot. Proc Natl Acad Sci U S A 94:9579-84 (1997) PMID:9275165
  Bailey EA et al. A viral genome containing an unstable aflatoxin B1-N7-guanine DNA adduct situated at a unique site. Nucleic Acids Res 24:2821-8 (1996) PMID:8759017
  Chiang HC et al. Metabolic effects of CYP2A6 and CYP2A13 on 4-(methylnitrosamino)-1-(3-pyridyl)-1-butanone (NNK)-induced gene mutation--a mammalian cell-based mutagenesis approach. Toxicol Appl Pharmacol 253:145-52 (2011) doi:10.1016/j.taap.2011.03.022
  Bhat SH et al. A new liquid chromatography/mass spectrometry method for 4-(methylnitrosamino)-1-(3-pyridyl)-1-butanol (NNAL) in urine. Rapid Commun Mass Spectrom 25:115-21 (2011) doi:10.1002/rcm.4824
  Maertens LA et al. Formation and distribution of NNK metabolites in an isolated perfused rat lung. Drug Metab Dispos 38:752-60 (2010) doi:10.1124/dmd.109.031492
  Lee VM et al. An evaluation of the roles of metabolic denitrosation and alpha-hydroxylation in the hepatotoxicity of N-Nitrosodimethylamine. Chem Res Toxicol 9:1319-24 (1996) PMID:8951235
  Swenberg JA et al. Endogenous versus exogenous DNA adducts: their role in carcinogenesis, epidemiology, and risk assessment. Toxicol Sci 120 Suppl 1:S130-45 (2011) doi:10.1093/toxsci/kfq371
  Yang Y et al. Immunohistochemical detection of 1,N(6)-ethenodeoxyadenosine, a promutagenic DNA adduct, in liver of rats exposed to vinyl chloride or an iron overload. Carcinogenesis 21:777-81 (2000) doi:10.1093/carcin/21.4.777
  Bartsch H and Nair J. Oxidative stress and lipid peroxidation-derived DNA-lesions in inflammation driven carcinogenesis. Cancer Detect Prev 28:385-91 (2004) doi:10.1016/j.cdp.2004.07.004
  Kehe K and Szinicz L. Medical aspects of sulphur mustard poisoning. Toxicology 214:198-209 (2005) doi:10.1016/j.tox.2005.06.014
  Matijasevic Z and Volkert MR. Base excision repair sensitizes cells to sulfur mustard and chloroethyl ethyl sulfide. DNA Repair (Amst) 6:733-41 (2007) doi:10.1016/j.dnarep.2006.12.014
  PubMed ids linked to this entry: 10753215, 10913381, 11092599, 11376689, 11467078, 11978484, 12435844, 12928348, 14570033, 15298956, 15489140, 15532073, 15582261, 15660110, 16084004, 17292678, 17445838, 18066431, 19531241, 20159989, 20232918, 20570348, 20669524, 21154658, 21163908, 21217854, 21234336, 21456541, 21473878, 22705365, 8702479, 8759017, 8951235, 9202760, 9275165
